Viridiplantae: enzymatic reactions outside pathways, EC 5.3

Source: PlantCyc

Reactions:
- prostaglandin H2 => prostaglandin E2 (EC 5.3.99.3; PROSTAGLANDIN-E-SYNTHASE-RXN)
   enzyme: prostaglandin-E synthase [Chlamydomonas reinhardtii], encoded by TEF18 (CHLREDRAFT_142756); evidence: PMID 17932292, 17078018, 19349646. Note: Glutathione S-transferase-related protein, chloroplast location proposed; present in thylakoid-enriched fraction based on mass spectrometric peptide identification MapMan: 26.9 misc.glutathione S transferases
- α-D-glucose 6-phosphate <=> β-D-fructofuranose 6-phosphate (EC 5.3.1.9; RXN-6182)
   enzyme: glucose-6-phosphate isomerase [Pisum sativum], gene not recorded; inhibited by D-gluconate 6-phosphate (competitive); evidence: PMID 236464. Note: The glucose-6-phosphate isomerase isolated from Pisum sativum catalyzes the reversible isomerisation of glucose-6-phosphate and fructose-6-phosphate. The enzyme is capable of isomerizing glucose into fructose in the presence of arsenate. The activity of glucose isomerization is one 1/50th of glucose-6-phosphate isomerization. Finally, the enzyme is not inactivated by p-choromercuribenzoate and monoiodoacetate, and appears to have no -SH groups in the active site.
   enzyme: glucosephosphate isomerase [Spinacia oleracea], gene not recorded (protein glucosephosphate isomerase 1); evidence: PMID 4421522. Note: The glucosephosphate isomerase isolated from Spinacea oleracea leaf chloroplasts catalyzes the reversible isomerisation of glucose-6-phosphate and fructose-6-phosphate. The enzyme has two pH maxima depending on the substrate: pH 8.5 and 7.6 depending on whether glucose-6-P or fructose-6-P, respectively, are used as substrate for the reaction.
   enzyme: glucosephosphate isomerase [Spinacia oleracea], gene not recorded (protein glucosephosphate isomerase 2); evidence: PMID 4421522. Note: The glucosephosphate isomerase isolated from Spinacea oleracea leaf chloroplasts catalyzes the reversible isomerisation of glucose-6-phosphate and fructose-6-phosphate. The enzyme has two pH maxima depending on the substrate: pH 8.8 and 7.2 depending on whether glucose-6-P or fructose-6-P, respectively, are used as substrate for the reaction.
